# DNA-PK

Organism: Simian virus 40
Source: Phospho.ELM

Substrates and sites (1):
- P03070: S665 EDSGHETGIDSQSQGSFQAPQ; S667 SGHETGIDSQSQGSFQAPQSS; S677 SQGSFQAPQSSQSVHDHNQPY; PMID 1654434
